# 3-(7'-methylthio)heptylmalate:NAD+ oxidoreductase (decarboxylating)
KEGG reaction R08646

Equation:
3-(7'-Methylthio)heptylmalic acid + NAD+ <=> 2-Oxo-10-methylthiodecanoic acid + CO2 + NADH + H+

Compounds:
- NAD+ (C00003, C21H28N7O14P2)
- NADH (C00004, C21H29N7O14P2)
- CO2 (C00011, CO2)
- H+ (C00080, H)
- 3-(7'-Methylthio)heptylmalic acid (C17231, C12H22O5S)
- 2-Oxo-10-methylthiodecanoic acid (C17232, C11H20O3S)

Substrate-product pairs:
- 3-(7'-Methylthio)heptylmalic acid / 2-Oxo-10-methylthiodecanoic acid (RC00114)

Pathways:
- Glucosinolate biosynthesis (map00966)
- 2-Oxocarboxylic acid metabolism (map01210)

Enzymes:
- (EC 1.1.1.-)

Orthologs:
- 3-isopropylmalate/methylthioalkylmalate dehydrogenase (MAM-D, IMDH3, K21360): Arabidopsis IMD1

Comment:
- two-step reaction (similar to R10052, R04426+R01652)
